MNXR193148: reaction in the MetaNetX namespace

Reaction: 3-oxochol-4-en-22-oate = (R)-4-((8S,9S,10R,13R,14S,17R)-10,13-dimethyl-3-oxo-2,3,6,7,8,9,10,11,12,13,14,15,16,17-tetradecahydro-1H-cyclopenta[a]phenanthren-17-yl)pentanoic acid
Not balanced or not checked.
Compounds:
- 3-oxochol-4-en-22-oate (MNXM14613; chebi:83777), C22H31O3, charge -1, SMILES C[C@H](C(=O)[O-])[C@H]1CC[C@H]2[C@@H]3CCC4=CC(=O)CC[C@]4(C)[C@H]3CC[C@]12C
- (R)-4-((8S,9S,10R,13R,14S,17R)-10,13-dimethyl-3-oxo-2,3,6,7,8,9,10,11,12,13,14,15,16,17-tetradecahydro-1H-cyclopenta[a]phenanthren-17-yl)pentanoic acid (MNXM28791; chebi:176827), C24H36O3, charge 0, SMILES C[C@H](CCC(=O)O)[C@H]1CC[C@H]2[C@@H]3CCC4=CC(=O)CC[C@]4(C)[C@H]3CC[C@]12C

The same reaction in each source database:
- MetaCyc RXN-21461: 3-oxochol-4-en-24-oate => 3-oxo-23,24-bisnorchol-4-en-22-oate
